Lipid Peroxides
Caenorhabditis elegans, Comparative Toxicogenomics Database, MeSH D008054

Effects on cell and tissue processes:
- [arsenite results in increased lipid oxidation] which results in increased abundance of Lipid Peroxides, in Tissues (PMID 26796881)
